Caption: The schematic outline of N-glycan biosynthesis pathway in glycoengineered Pichia pastoris that mimics human N-glycan synthesis. MnsI: α-1,2-mannosidase; GnTI: β-1,2-N-acetylglucosaminyltransferase I; MnsII: mannosidase II; GnTII: β-1,2-N-acetylglucosaminyltransferase II; GalT: β-1,4-galactosyltransferase. ○: GlcNAc; □: Man; ◊: Gal. To simplify nomenclature, the two GlcNAc sugars at the reducing end of all glycans are omitted.
Paper: Biochemical and biophysical characterization of humanized IgG1 produced in Pichia pastoris. Sha Ha, et al. MAbs. 2011 Sep-Oct;3(5):453-460. PMC3225849, F1
Pathway figure: The schematic outline of N-glycan biosynthesis pathway in glycoengineered Pichia pastoris that mimics human N-glycan synthesis
